Olfactory receptors-F56
Signalling relations curated in SPIKE. Organism: Homo sapiens.
Mass Import

Family with members: OR56B1, OR56A3, OR56A4, OR56A1, OR56A5, OR56B4